SynGO synapse annotation of Slc18a2
Organism: Rattus norvegicus
Type: Gene Ontology causal activity model
Rationale: Immunogold highlighting distribution in neuronal sub-compartments. Selected figures show synaptic vesicle and dense core vesicle in presynaptic compartment as judged by juxtaposition to the PSD.. Experimental description: Material and Methods (Four Adult Sprague-Dawley rats..............)
Gene products: Slc18a2

Annotated activities:
1. activity of Slc18a2 [electron microscopy, immunodetection assay: PMID 8753875]
   occurs in: synaptic vesicle membrane (part of dopaminergic synapse (part of striatum)) [PMID 8753875]
2. activity of Slc18a2 [electron microscopy, immunodetection assay: PMID 8753875]
   occurs in: synaptic vesicle membrane (part of dopaminergic synapse (part of ventral tegmental area)) [PMID 8753875]